slc8a2 (ZFIN:ZDB-GENE-050809-104)
Organism: Danio rerio
Type: Gene Ontology causal activity model

Annotated activities:
- ZDB-GENE-050809-104 has calcium:sodium antiporter activity [sequence similarity: PMID 15741504]
- ZDB-GENE-050809-104 acts causally upstream of or within calcium ion transport [sequence similarity: PMID 15741504]
Other statements:
- ZDB-GENE-050809-104 (located in membrane) [sequence similarity: PMID 15741504]